Differentially expressed genes in adipocytokine signaling pathway of adipose tissue in pregnancy.
Differentially expressed genes in adipocytokine signaling pathway of adipose tissue in pregnancy. Dotun Ogunyemi, et al. J Diabetes Mellitus. 2013 May;3(2):86-95. PMC4447103, Figure 1

KEGG Adipocytokine Signaling Pathway.Downregulated genes are those marked with red stars: ADIPO (Adiponectin), SHP2 (Protein Tyrosine Phosphatase, Non-Receptor Type 11—PTPN11), RXR (Retinoid X-Receptor, alpha), IRS1 (Insulin Receptor Substrate 1), FATCD36 (CD36 molecule, thrombospondin receptor), FACS (acyl-CoA synthetase long-chain family member 1—ACSL1); Upregulated genes are marked with blue stars as they appear in the KEGG gene listing: SLC20A1 (shown as GLUT-1) and CPT1C (listed under CPT-1). Legend of KEGG gene symbols and full gene names for differentially expressed genes appears below [,].Legend of differentially expressed genes in KEGG adipocytokine signaling pathway (Figure 1). KEGG Gene SymbolOfficial Gene Symbol(s)Gene name(s)Downregulated genesFATCD36CD36CD36 molecule (thrombospondin receptor)FACSACSL1, ACSL3, ACSL4, ACSL5, ACSL6acyl-CoA synthetase long-chain family member 1, 3, 4, 5, and 6IRSIRS1, IRS2, IRS4insulin receptor substrate 1, 2, and 4SHP2LOC344593 or LOC442113 or PTPN11protein tyrosine phosphatase, non-receptor type 11ADIPOADIPOQadiponectin, C1Q and collagen domain containingRXRRXRA, RXRB, RXRGretinoid × receptor alpha, beta, and gammaUpregulated genesGLUT1/4SLC2A1, SLC2A4solute carrier family 2 (facilitated glucose transporter), member 1, solute carrier family 2 (facilitated glucose transporter), member 4CPT-1CPT1A, CPT1C, CPT1B or CHKBcarnitine palmitoyltransferase 1A (liver), carnitine palmitoyltransferase 1C, carnitine palmitoyltransferase 1B (muscle) or choline kinase beta*Note where gene symbols/names are separated by a comma, this denotes different genes, but where they are separated by the word “or” this denotes they are synonyms.**Downregulated/upregulated genes in each gene list are underlined.

Candidate Homo sapiens genes, from OCR of the figure and alias matching: MTOR, TRADD, TNF, TRAF2, UNK, SOCS3, POMC, LEP, LEPR, STAT3, AGRP, NPY, GOPC, PPARA
